Olfr303: innate immunity interactions
Curated in InnateDB. Organism: Mus musculus.

Irf8 interacts with Olfr303 (physical association; Olfr303 dna). chromatin immunoprecipitation array, macrophage, ascites, PMID 21731497